OR10J6P (Homo sapiens): relations recorded in Comparative Toxicogenomics Database

OR10J6P is affected by O-methyleugenol [PMID 32234424]; benzo[a]pyrene [PMID 32234424]; perfluorooctane-1-sulfonic acid [PMID 27153767].